3-(glutathion-S-yl)acetaminophen
Mus musculus, Comparative Toxicogenomics Database, MeSH C034780

Effects on cell and tissue processes:
- [Acetaminophen affects response to paracetamol] which results in increased abundance of 3-(glutathion-S-yl)acetaminophen, in Liver (PMID 29739258)
- Fomepizole inhibits the reaction [[Acetaminophen affects response to paracetamol] which results in increased abundance of 3-(glutathion-S-yl)acetaminophen], in Liver (PMID 29739258)
